Pathway figure: Model of PAPP-A-driven PABC
Paper: Parity predisposes breasts to the oncogenic action of PAPP-A and activation of the collagen receptor DDR2. Elizabeth Slocum, et al. Breast Cancer Res. 2019;21:56. PMC6498606, F7
Text mining of the figure suggests these Homo sapiens genes: LARP6, IGFBP5, DDR2

Caption: Model of PAPP-A-driven PABC. Schematic of our current understanding of PAPP-A-driven PABC, where red boxes indicate factors that have been established to activate the pathway, blue boxes indicate factors inhibiting the pathway, and green boxes factors that are hypothesized to affect the pathway. In this model, elevated content in collagen is necessary for PAPP-A to cleave IGFBP-5 in the mammary gland. The elevated level of collagen can be provided through distinct avenues including involution and, as demonstrated in the current study, post-partum environment. We postulate that high breast density may contribute the activity of PAPP-A. Conversely, extended breastfeeding appears to inhibit PAPP-A. Upon activation of PAPP-A and cleavage of IGFBP-5, free IGFs are released and able to bind and activate the IGF receptor, which results in increased IGF signaling, increased collagen deposition, and extended involution, in the case of an involuting mammary gland. We show that LARP6 is activated following PAPP-A overexpression and as a chaperone of the mRNA of collagen, LARP6 contributes to the elevation in collagen deposition in PAPP-A-driven mammary tumors. In addition, the collagen receptor DDR2 is activated, which leads to the DDR2/Snail axis of metastasis reported by others. In a mechanism that remains unclear, DDR2 promotes the formation of TACS3 collagen, which facilitates metastasis
